Type: complex
Organism: Homo sapiens

Curated causal relations that act on it:
1. CCNH (Cyclin-H) is a component of [this complex].
  Evidence (PMID 30860024; Homo sapiens): CdK activating kinase (CAK) complex, which harbors the kinase activity of CDK7 as well as the Cyclin H and MAT1 subunits
2. CDK7 (Cyclin-dependent kinase 7) is a component of [this complex].
  Evidence (PMID 30860024; Homo sapiens): CdK activating kinase (CAK) complex, which harbors the kinase activity of CDK7 as well as the Cyclin H and MAT1 subunits
3. MNAT1 (CDK-activating kinase assembly factor MAT1) is a component of [this complex].
  Evidence (PMID 30860024; Homo sapiens): CdK activating kinase (CAK) complex, which harbors the kinase activity of CDK7 as well as the Cyclin H and MAT1 subunits

Regulated entity: CAK complex
Identifier: SIGNOR-C456
Members: CDK7, CCNH, MNAT1